Probable Xaa-Pro aminopeptidase PEPP (gene PEPP, UniProt C1H9Q9, HMDBP14089); also called Aminoacylproline aminopeptidase, Prolidase

Organism: Paracoccidioides lutzii
EC: 3.4.11.9
Specific function: Catalyzes the removal of a penultimate prolyl residue from the N-termini of peptides.
Domains: AMP_N (PF05195), Peptidase_M24 (PF00557)

Associated metabolites:
Prolyl; Tripeptide

Gene Ontology:
Molecular function: manganese ion binding; metalloaminopeptidase activity

References:
PMID 22046142